anthocyanidin 3-O-glucosyltransferase
Rhea reaction RHEA:61508

Enzyme classification: EC 2.4.1.115, anthocyanidin 3-O-glucosyltransferase
Equation: peonidin + UDP-alpha-D-glucose = peonidin 3-O-beta-D-glucoside + UDP
Participants:
- peonidin [peonidin(1−)]: CHEBI:144779; formula C16H11O6, charge -1; SMILES COc1cc(-c2[o+]c3cc(O)cc([O-])c3cc2[O-])ccc1O
- UDP-alpha-D-glucose [UDP-α-D-glucose(2−)]: CHEBI:58885; formula C15H22N2O17P2, charge -2; SMILES O=c1ccn([C@@H]2O[C@H](COP(=O)([O-])OP(=O)([O-])O[C@H]3O[C@H](CO)[C@@H](O)[C@H](O)[C@H]3O)[C@@H](O)[C@H]2O)c(=O)[nH]1
- peonidin 3-O-beta-D-glucoside [peonidin 3-O-β-D-glucoside betaine]: CHEBI:144780; formula C22H22O11, charge 0; SMILES COc1cc(-c2[o+]c3cc(O)cc([O-])c3cc2O[C@@H]2O[C@H](CO)[C@@H](O)[C@H](O)[C@H]2O)ccc1O
- UDP [UDP(3−)]: CHEBI:58223; formula C9H11N2O12P2, charge -3; SMILES O=c1ccn([C@@H]2O[C@H](COP(=O)([O-])OP(=O)([O-])[O-])[C@@H](O)[C@H]2O)c(=O)[nH]1
Reaction SMILES (left to right): COC1=CC(C2=[O+]C3=C\C(O)=C/C([O-])=C\3C=C2[O-])=CC=C1O.O=C1C=CN([C@@H]2O[C@H](COP(=O)([O-])OP(=O)([O-])O[C@H]3O[C@H](CO)[C@@H](O)[C@H](O)[C@H]3O)[C@@H](O)[C@H]2O)C(=O)N1>>COC1=CC(C2=[O+]C3=C\C(O)=C/C([O-])=C\3C=C2O[C@@H]2O[C@H](CO)[C@@H](O)[C@H](O)[C@H]2O)=CC=C1O.O=C1C=CN([C@@H]2O[C@H](COP(=O)([O-])OP(=O)([O-])[O-])[C@@H](O)[C@H]2O)C(=O)N1
Status: approved, chemically balanced.
Gene Ontology function: GO:0047213 anthocyanidin 3-O-glucosyltransferase activity
Cross-references: MetaCyc RXN-17675
Specific form of: an anthocyanidin + UDP-alpha-D-glucose + H(+) = an anthocyanidin 3-O-beta-D-glucoside + UDP (RHEA:20093)

Enzymes curated in Swiss-Prot (3 proteins, 3 organisms):
- Fragaria ananassa (Strawberry) (Fragaria chiloensis x Fragaria virginiana): GT1, Anthocyanidin 3-O-glucosyltransferase 1 (Q66PF5; physiological direction left-to-right; experimental; PMID:18258692)
- Rhododendron delavayi (Rhododendron) (Rhododendron arboreum subsp. delavayi): 3GT6, Anthocyanidin 3-O-galactosyltransferase 3GT6 (P0DO59; physiological direction left-to-right; experimental; PMID:35651780)
- Vitis vinifera (Grape): UFGT, Anthocyanidin 3-O-glucosyltransferase UFGT (P51094; physiological direction left-to-right; experimental; PMID:9535914)

Literature: PMID:22098678, PMID:9535914
